Level of organisation: Tissue
Organ: testis
Component: process Abnormality of the testis (HP:0000035), object Testis (FMA:7210), action increased
Upstream events: Increase, Lipid peroxidation
Downstream events: Impaired, Spermatogenesis
Taxa (evidence): Murinae gen. sp. (high)
Life stages: Adult (high)
Sex: Male (high)

Name: Increased, histomorphological alteration of testis
Key event 2206, AOP-Wiki

Part of:
- Essential element imbalance leads to reproductive failure via oxidative stress (AOP 521, as key event)

How it works:
Testicular histomorphological alterations include any and all changes to the morphology of cells and tissues associated with the testis. For example: hemorrhage, edema, fibrosis, necrosis, inflammation, calcification, percent interstitial tissue, lymphatic space volume, nuclei volume, thrombosis, vacuolization, tubular diameter changes, and vasculitis. Histomorphological alterations precede decreases in spermatogenesis and steroidogenesis resulting in reproductive failure (da Silva 2021).

How it is measured or detected:
Can be measured quantitatively or qualitatively in any of the testis constituent tissues and cells including interstitial tissue, seminiferous tubules, lumen, albuginea, tunica propria, Leydig cells, blood vessels, and the germinal epithelium. Techniques mostly use staining or microscopy techniques and include the following examples:
- Annexin-V PI staining
- Spectrophotometric hemoglobin assay
- TGF-β-dependent gene expression

Taxonomic applicability:
Taxonomic applicability: AOP521 is focused on murine models but element imbalance and micromineral mimicry are not limited to this taxon.
Life stage applicability: Limited to adult organisms with reproductive tissues and structures.
Sex applicability: Limited to male organisms.
In vitro data is used to support these domains.

References:
da Silva, J., Goncalves, R. V., de Melo, F. C. S. A., Sarandy, M. M., & da Matta, S. L. P. (2021). Cadmium exposure and testis susceptibility: A systematic review in murine models. Biological Trace Element Research, 199(7), 2663-2676.